Text mining of the figure suggests these Homo sapiens genes: EIF2A, ATF4, BID, MCL1, BAX

Caption: Under excessive ER stress, the ER transmembrane sensors IRE1α and PERK send signals through the BCL-2 family of proteins to activate the mitochondrial apoptotic pathway. In response to unfolded proteins, IRE1α oligomerizes and induces endonucleolytic decay of hundreds of ER-localized mRNAs, depleting ER protein folding components and leading to worsening ER stress. Phosphorylated IRE1α also recruits TNF receptor-associated factor 2 (TRAF2) and activates apoptosis signaling kinase 1 (ASK1) and its downstream target c-Jun NH2-terminal kinase (JNK). JNK then activates pro-apoptotic BIM and inhibits anti-apoptotic BCL-2. These conditions result in dimerization of PERK and activation of its kinase domain to phosphorylate eukaryotic translation initiation factor 2α (eIF2α), which causes selective translation of activating transcription factor-4 (ATF4). ATF4 upregulates expression of the CHOP/GADD153 transcription factor, which inhibits the gene encoding anti-apoptotic BCL-2 while inducing expression of pro-apoptotic BIM. ER stress also promotes p53-dependent transcriptional upregulation of Noxa and Puma, two additional pro-apoptotic BH3-only proteins. Furthermore, high levels of UPR signaling induce initiator caspase-2 to proteolytically cleave and activate pro-apoptotic BID upstream of the mitochondrion. In addition to antagonizing pro-survival BCL-2 members, cleaved BID, BIM and PUMA activate Bax and/or Bak. Hence, in response to excessive UPR signaling, the balance of BCL-2 family proteins shifts in the direction of apoptosis and leads to the oligomerization of BAX and BAK, two multi-domain pro-apoptotic BCL-2 family proteins that then drive the permeabilization of the outer mitochondrial membrane, apoptosome formation and activation of executioner caspases such as Caspase-3. Figure adapted with permission from the Journal of Cell Science [].
Paper: Signaling Cell Death from the Endoplasmic Reticulum Stress Response. Gordon C. Shore, et al. Curr Opin Cell Biol. ;23(2):143-149. PMC3078187, Figure 1
Pathway figure: Signaling Cell Death from the Endoplasmic Reticulum Stress Response
